Type: microRNA
Organism: Homo sapiens

Targets:
- [this microRNA] increases the expression of CXCR4 by post transcriptional regulation (indirect). PMID 20516212

Regulator: miR-146a
Identifier: URS000075D8A0_9606